tyloxapol
Rattus norvegicus, Comparative Toxicogenomics Database, MeSH C016811

Tyloxapol results in decreased activity of protein:
- Ache, Gsr, Pon1 (PMID 37749825)

Tyloxapol results in increased activity of protein:
- Bche (PMID 37749825)

Effects on cell and tissue processes:
- tyloxapol results in increased alditol:NADP+ 1-oxidoreductase activity, in Kidney (PMID 37749825)
- tyloxapol results in increased alditol:NADP+ 1-oxidoreductase activity, in Liver (PMID 37749825)
- caryophyllene inhibits the reaction [tyloxapol results in increased cholesterol biosynthetic process], in Heart (PMID 28411027)
- tyloxapol results in increased cholesterol biosynthetic process, in Heart (PMID 28411027)
- 1,3,4-thiadiazole analog inhibits the reaction [[tyloxapol affects cholesterol metabolic process] which results in increased abundance of Cholesterol], in Serum (PMID 30905023)
- Bezafibrate inhibits the reaction [[tyloxapol affects cholesterol metabolic process] which results in increased abundance of Cholesterol], in Serum (PMID 30905023)
- tyloxapol affects cholesterol metabolic process, in Serum (PMID 30905023)
- [tyloxapol affects cholesterol metabolic process] which results in increased abundance of Cholesterol, in Serum (PMID 30905023)
- caryophyllene inhibits the reaction [tyloxapol results in decreased glutathione biosynthetic process], in Heart (PMID 28411027)
- tyloxapol results in decreased glutathione biosynthetic process, in Heart (PMID 28411027)
- caryophyllene inhibits the reaction [tyloxapol results in decreased glutathione peroxidase activity], in Heart (PMID 28411027)
- tyloxapol results in decreased glutathione peroxidase activity, in Heart (PMID 28411027)
- tyloxapol results in decreased glutathione transferase activity, in Kidney (PMID 37749825)
- tyloxapol results in decreased glutathione transferase activity, in Heart (PMID 37749825)
- tyloxapol results in decreased glutathione transferase activity, in Liver (PMID 37749825)
- tyloxapol results in increased L-iditol 2-dehydrogenase activity, in Kidney (PMID 37749825)
- tyloxapol results in increased L-iditol 2-dehydrogenase activity, in Heart (PMID 37749825)
- tyloxapol results in increased L-iditol 2-dehydrogenase activity, in Liver (PMID 37749825)
- caryophyllene inhibits the reaction [tyloxapol results in increased lipid catabolic process], in Heart (PMID 28411027)
- tyloxapol results in increased lipid catabolic process, in Heart (PMID 28411027)
- caryophyllene inhibits the reaction [tyloxapol results in increased reactive oxygen species biosynthetic process], in Heart (PMID 28411027)
- tyloxapol results in increased reactive oxygen species biosynthetic process, in Heart (PMID 28411027)
- caryophyllene inhibits the reaction [tyloxapol results in increased triglyceride biosynthetic process], in Heart (PMID 28411027)
- tyloxapol results in increased triglyceride biosynthetic process, in Heart (PMID 28411027)
- 1,3,4-thiadiazole analog inhibits the reaction [[tyloxapol affects triglyceride metabolic process] which results in increased abundance of Triglycerides], in Serum (PMID 30905023)
- Bezafibrate inhibits the reaction [[tyloxapol affects triglyceride metabolic process] which results in increased abundance of Triglycerides], in Serum (PMID 30905023)
- tyloxapol affects triglyceride metabolic process, in Serum (PMID 30905023)
- [tyloxapol affects triglyceride metabolic process] which results in increased abundance of Triglycerides, in Serum (PMID 30905023)
- 4-(1-(4-tert-butylphenyl)-2-oxo-4-pyrrolidinyl)methoxybenzoic acid inhibits the reaction [tyloxapol results in increased triglyceride mobilization], in Serum (PMID 12809954)
- 4-(1-(4-tert-butylphenyl)-2-oxo-4-pyrrolidinyl)methoxybenzoic acid inhibits the reaction [[tyloxapol results in increased triglyceride mobilization] which results in increased abundance of Triglycerides], in Serum (PMID 12809954)
- tyloxapol results in increased triglyceride mobilization, in Serum (PMID 12809954)
- [tyloxapol results in increased triglyceride mobilization] which results in increased abundance of Triglycerides, in Serum (PMID 12809954)
- 4-(1-(4-tert-butylphenyl)-2-oxo-4-pyrrolidinyl)methoxybenzoic acid inhibits the reaction [tyloxapol results in increased very-low-density lipoprotein particle assembly], in Serum (PMID 12809954)
- 4-(1-(4-tert-butylphenyl)-2-oxo-4-pyrrolidinyl)methoxybenzoic acid inhibits the reaction [[tyloxapol results in increased very-low-density lipoprotein particle assembly] which results in increased abundance of Cholesterol, VLDL], in Serum (PMID 12809954)
- tyloxapol results in increased very-low-density lipoprotein particle assembly, in Serum (PMID 12809954)
- [tyloxapol results in increased very-low-density lipoprotein particle assembly] which results in increased abundance of Cholesterol, VLDL, in Serum (PMID 12809954)
